alpha-naphthoflavone
Oryzias latipes, Comparative Toxicogenomics Database, MeSH C011512

Interactions in context:
- alpha-naphthoflavone inhibits the reaction [Benzo(a)pyrene results in increased expression of and results in increased activity of CYP1A protein] (PMID 15519607)
